EC 5.3.1.4: L-arabinose isomerase (BRENDA) (part 2 of 7)
Reaction: L-arabinose = L-ribulose
Variants in Geobacillus thermodenitrificans: C450S (site directed mutagenesis) [Oh 2006a]; C450S/N475K (site directed mutagenesis, 20% higher tagatose conversion than the wild type enzyme) [Oh 2006a]; G384D (site directed mutagenesis) [Oh 2006a]; K320R (site directed mutagenesis) [Oh 2006a]; K320R/N475K (site directed mutagenesis) [Oh 2006a]; K428N (site directed mutagenesis) [Oh 2006a]; K428N/N475K (site directed mutagenesis) [Oh 2006a]; M322V (site directed mutagenesis) [Oh 2006a]; N228D (site directed mutagenesis) [Oh 2006a]; N475K (site directed mutagenesis) [Oh 2006a]; N475Q (site directed mutagenesis) [Oh 2006a]; N475R (site directed mutagenesis) [Oh 2006a]; S393T (site directed mutagenesis) [Oh 2006a]; V408A (site directed mutagenesis) [Oh 2006a]; V408A/N475K (site directed mutagenesis) [Oh 2006a]; W164G (site directed mutagenesis) [Oh 2006a]; Y164F (site directed mutagenesis) [Oh 2006a]; Y164G (site directed mutagenesis) [Oh 2006a]; Y164H (site directed mutagenesis) [Oh 2006a]; C450S/N475K (mutant strain is able to produce 95 g L-ribulose per l from 500 g L-arabinose per l under optimum conditions of pH 8, 70°C, and 10 units enzyme per ml with a conversion yield of 19% over 2 h. The half-lives of the mutated enzyme at 70 and 75°C are 35 and 4.5 h, respectively) [Yeom 2008]; C450S/N475K (mutant catalyzes the isomerization of D-galactose to D-tagatose) [Kim 2014b]; F280N/C450S/N475K (mutat catalyzes the isomerization of D-galactose to D-tagatose) [Kim 2014b]
Subunits in Geobacillus thermodenitrificans: tetramer (4 * 56000, SDS-PAGE, gel filtration) [Kim 2005]
Molecular weight in Geobacillus thermodenitrificans: 56000 Da (monomer, SDS-PAGE) [Kim 2005]; 56120 Da (monomer, calculated from amino acid sequence) [Kim 2005]; 230000 Da (gel filtration chromatography) [Kim 2005]
pH optimum in Geobacillus thermodenitrificans: 8.5 [Kim 2005]; 7 (assay at) [Yeom 2009]; 7.5 [Kim 2014a]; 8 (mutant F280N/C450S/N475K) [Kim 2014b]; 8.5 (mutant C450S/N475K) [Kim 2014b]
Temperature optimum in Geobacillus thermodenitrificans: 70 °C [Kim 2005]; 60 °C [Baek 2004, Kim 2014a]; 70 °C (assay at) [Yeom 2009]; 55 °C (mutant F280N/C450S/N475K) [Kim 2014b]; 70 °C (mutant C450S/N475K) [Kim 2014b]
Temperature range in Geobacillus thermodenitrificans: 60-70 °C [Kim 2005]; 65 °C (maximal temperature of enzyme activity) [Baek 2004]
pH stability in Geobacillus thermodenitrificans: 7.5-8 (the enzyme has a half-life of 1298 min at pH 7.0, 3866 min at pH 7.5, 2321 min at pH 8.0, 1320 min at pH 8.5, 343 min at pH 9.0) [Kim 2005]
Thermal stability in Geobacillus thermodenitrificans: 60-65 °C (stable at temperatures below 60°C, above 65°C the enzyme activity decreases with increasing reaction time, the enzyme has a half-life of 1316 min at 65°C, 203 min at 70°C, 30.5 min at 75°C, 24.9 min at 80°C, EDTA treated enzyme has a half-life of 366 min at 70°C with Mn2+, 229 min at 75°C with Mn2+, 41.7 min at 70°C without Mn2+ and 29.8 min at 75°C without Mn2+) [Kim 2005]; 70 °C (half-life 35 h) [Yeom 2008]; 75 °C (half-life 4.5 h) [Yeom 2008]; 65 °C (mutant C450S/N475K, half-life 728 min) [Kim 2014b]; 65 °C (mutant F280N/C450S/N475K, half-life 108 min) [Kim 2014b]; 75 °C (mutant C450S/N475K, half-life 47.4 min) [Kim 2014b]; 75 °C (mutant F280N/C450S/N475K, half-life 13.3 min) [Kim 2014b]
Crystal structure in Geobacillus thermodenitrificans: homology modeling of mutant C450S/N475K [Kim 2014b]
Cloning in Geobacillus thermodenitrificans: expression in Escherichia coli [Kim 2005, Oh 2006a]; expression in Escherichia coli strain ER2566, coexpression with mannose-6-phosphate isomerase [Yeom 2009]; expressed in Escherichia coli ER2566 cells [Kim 2014a]
Purification in Geobacillus thermodenitrificans: recombinant enzyme, final purity about 97% [Kim 2005]; of the recombinant mutant proteins by HisTrap HP chromatography [Oh 2006a]
Application in Geobacillus thermodenitrificans: nutrition (AI from Bacillus thermodenitrificans can be useful for the industrial production of D-tagatose because its optimum temperature is the highest reported for thermophilic AIs and because its activity does not require the addition of Co2+) [Kim 2005]; food industry (production of D-tagatose) [Oh 2006a]; synthesis (strain carrying mutant C450S/N475K is able to produce 95 g L-ribulose per l from 500 g L-arabinose per l under optimum conditions of pH 8, 70°C, and 10 units enzyme per ml with a conversion yield of 19% over 2 h. The half-lives of the mutated enzyme at 70 and 75°C are 35 and 4.5 h, respectively) [Yeom 2008]; synthesis (L-ribose production of the enzyme in a coupled assay system with mannose-6-phosphate isomerase, EC 5.3.1.8, in recombinant Escherichia coli ER2566, AI/MPI ratio, 1:2.5, method optimization. L-Ribose is a potential starting material for the synthesis of many L-nucleoside-based pharmaceutical compounds) [Yeom 2009]
Names used in Geobacillus thermodenitrificans: AI [Kim 2005]; L-arabinose isomerase [Kim 2005, Baek 2004, Oh 2006a]; D-galactose isomerase [Oh 2006a]; L-arabinose aldose-ketose-isomerase [Oh 2006a]; arabinose isomerase [Kim 2014a]

Protein in Limosilactobacillus fermentum: araA (D9ILD9) [Xu 2011, Xu 2014, Xu 2015, Xu 2016a]
Natural substrates and products in Limosilactobacillus fermentum: L-arabinose -> L-ribulose [Xu 2014]
Substrates and products in Limosilactobacillus fermentum: D-galactose -> D-tagatose (100% activity, conversion rate of 55% with 1mM Mn2+ after 12 h at 65°C) [Xu 2011]; L-arabinose <=> L-ribulose (high preference for L-arabinose (220% compared to D-galactose)) [Xu 2011]; D-xylose (2.7%), D-mannose (2.5%), L-xylose (1.9%), D-glucose (1.7%), and L-ribose (0.7%) do not serve as substrates in the presence of Mn2+ or Co2+ [Xu 2011]; D-galactose -> D-tagatose (product: 39% conversion after 48 h at pH 6.0 and 65°C) [Xu 2014]
Metals and ions in Limosilactobacillus fermentum: Ba2+ (120% activity at 1 mM) [Xu 2011]; Co2+ (201% activity at 1 mM, Co2+ is required for enzymatic activity and thermostability) [Xu 2011]; Mn2+ (298% activity at 1 mM, Mn2+ is required for enzymatic activity and thermostability) [Xu 2011]; not influenced by Ca2+ and Ni2+ [Xu 2011]; Zn2+ (129% activity at 1 mM) [Xu 2011]; Mn2+ (required) [Xu 2014]
Inhibitors (-) in Limosilactobacillus fermentum: Cu2+ (20% residual activity at 1 mM) [Xu 2011]; EDTA (complete inhibition at 1 mM) [Xu 2011]
KM in Limosilactobacillus fermentum: 29.9 mM for L-arabinose (in 50 mM phosphate buffer (pH 6.5), 1mM Mn2+, 2mM Co2+, at 65°C) [Xu 2011]; 60.2 mM for D-galactose (in 50 mM phosphate buffer (pH 6.5), 1mM Mn2+, 2mM Co2+, at 65°C) [Xu 2011]; 46 mM for D-galactose (mutant enzyme D268K/D269K/D299K, at pH 5.0 and 65°C) [Xu 2014]; 51 mM for D-galactose (mutant enzyme D268K/D269K/D299K, at pH 4.0 and 65°C) [Xu 2014]; 55 mM for D-galactose (mutant enzyme D269K/D299K, at pH 5.0 and 65°C) [Xu 2014]; 56 mM for D-galactose (mutant enzyme D268K/D269K/D299K, at pH 6.0 and 65°C) [Xu 2014]; 56 mM for D-galactose (mutant enzyme D269K/D299K, at pH 6.0 and 65°C) [Xu 2014]; 61 mM for D-galactose (mutant enzyme D269K/D299K, at pH 4.0 and 65°C) [Xu 2014]; 63 mM for D-galactose (wild type enzyme, at pH 6.0 and 65°C) [Xu 2014]; 74 mM for D-galactose (mutant enzyme D299K, at pH 5.0 and 65°C) [Xu 2014]; 78 mM for D-galactose (mutant enzyme D299K, at pH 6.0 and 65°C) [Xu 2014]; 82 mM for D-galactose (mutant enzyme D299R, at pH 5.0 and 65°C) [Xu 2014]; 84 mM for D-galactose (mutant enzyme D299K, at pH 4.0 and 65°C) [Xu 2014]; 84 mM for D-galactose (mutant enzyme D299R, at pH 6.0 and 65°C) [Xu 2014]; 93 mM for D-galactose (mutant enzyme D299R, at pH 4.0 and 65°C) [Xu 2014]; 94 mM for D-galactose (mutant enzyme D268K, at pH 6.0 and 65°C) [Xu 2014]; 94 mM for D-galactose (mutant enzyme D269K, at pH 6.0 and 65°C) [Xu 2014]; 96 mM for D-galactose (mutant enzyme D269K, at pH 5.0 and 65°C) [Xu 2014]; 108 mM for D-galactose (mutant enzyme D269K, at pH 4.0 and 65°C) [Xu 2014]; 116 mM for D-galactose (wild type enzyme, at pH 5.0 and 65°C) [Xu 2014]; 117 mM for D-galactose (mutant enzyme D268K/D269K, at pH 5.0 and 65°C) [Xu 2014]; 125 mM for D-galactose (mutant enzyme D268K, at pH 5.0 and 65°C) [Xu 2014]; 129 mM for D-galactose (mutant enzyme D268K/D269K, at pH 6.0 and 65°C) [Xu 2014]; 137 mM for D-galactose (mutant enzyme D268K/D269K, at pH 4.0 and 65°C) [Xu 2014]; 166 mM for D-galactose (mutant enzyme D268K, at pH 4.0 and 65°C) [Xu 2014]; 201 mM for D-galactose (mutant enzyme D268K/D299K, at pH 6.0 and 65°C) [Xu 2014]; 246 mM for D-galactose (mutant enzyme D268K/D299K, at pH 5.0 and 65°C) [Xu 2014]; 287 mM for D-galactose (mutant enzyme D268K/D299K, at pH 4.0 and 65°C) [Xu 2014]
kcat/KM in Limosilactobacillus fermentum: 0.15 mM-1 s-1 for D-galactose (in 50 mM phosphate buffer (pH 6.5), 1mM Mn2+, 2mM Co2+, at 65°C) [Xu 2011]; 0.32 mM-1 s-1 for L-arabinose (in 50 mM phosphate buffer (pH 6.5), 1mM Mn2+, 2mM Co2+, at 65°C) [Xu 2011]; 0.02 mM-1 s-1 for D-galactose (wild type enzyme, at pH 5.0 and 65°C) [Xu 2014]; 0.035 mM-1 s-1 for D-galactose (mutant enzyme D268K/D299K, at pH 4.0 and 65°C) [Xu 2014]; 0.05 mM-1 s-1 for D-galactose (mutant enzyme D268K, at pH 6.0 and 65°C) [Xu 2014]; 0.055 mM-1 s-1 for D-galactose (mutant enzyme D268K/D299K, at pH 5.0 and 65°C) [Xu 2014]; 0.057 mM-1 s-1 for D-galactose (mutant enzyme D268K/D269K, at pH 4.0 and 65°C) [Xu 2014]; 0.065 mM-1 s-1 for D-galactose (mutant enzyme D268K/D299K, at pH 6.0 and 65°C) [Xu 2014]; 0.067 mM-1 s-1 for D-galactose (mutant enzyme D268K/D269K, at pH 6.0 and 65°C) [Xu 2014]; 0.07 mM-1 s-1 for D-galactose (mutant enzyme D268K, at pH 4.0 and 65°C) [Xu 2014]; 0.078 mM-1 s-1 for D-galactose (mutant enzyme D268K/D269K, at pH 5.0 and 65°C) [Xu 2014]; 0.09 mM-1 s-1 for D-galactose (mutant enzyme D268K, at pH 5.0 and 65°C) [Xu 2014]; 0.1 mM-1 s-1 for D-galactose (mutant enzyme D299K, at pH 4.0 and 65°C) [Xu 2014]; 0.103 mM-1 s-1 for D-galactose (mutant enzyme D299K, at pH 6.0 and 65°C) [Xu 2014]; 0.105 mM-1 s-1 for D-galactose (mutant enzyme D269K, at pH 4.0 and 65°C) [Xu 2014]; 0.108 mM-1 s-1 for D-galactose (mutant enzyme D268K/D269K/D299K, at pH 4.0 and 65°C) [Xu 2014]; 0.108 mM-1 s-1 for D-galactose (mutant enzyme D299R, at pH 4.0 and 65°C) [Xu 2014]; 0.113 mM-1 s-1 for D-galactose (mutant enzyme D268K/D269K/D299K, at pH 6.0 and 65°C) [Xu 2014]; 0.113 mM-1 s-1 for D-galactose (mutant enzyme D299K, at pH 5.0 and 65°C) [Xu 2014]; 0.117 mM-1 s-1 for D-galactose (mutant enzyme D269K/D299K, at pH 4.0 and 65°C) [Xu 2014]; 0.118 mM-1 s-1 for D-galactose (mutant enzyme D299R, at pH 5.0 and 65°C) [Xu 2014]; 0.12 mM-1 s-1 for D-galactose (mutant enzyme D268K/D269K/D299K, at pH 5.0 and 65°C) [Xu 2014]; 0.127 mM-1 s-1 for D-galactose (mutant enzyme D299R, at pH 6.0 and 65°C) [Xu 2014]; 0.13 mM-1 s-1 for D-galactose (wild type enzyme, at pH 6.0 and 65°C) [Xu 2014]; 0.135 mM-1 s-1 for D-galactose (mutant enzyme D269K/D299K, at pH 6.0 and 65°C) [Xu 2014]; 0.152 mM-1 s-1 for D-galactose (mutant enzyme D269K/D299K, at pH 5.0 and 65°C) [Xu 2014]; 0.165 mM-1 s-1 for D-galactose (mutant enzyme D269K, at pH 5.0 and 65°C) [Xu 2014]; 0.173 mM-1 s-1 for D-galactose (mutant enzyme D269K, at pH 6.0 and 65°C) [Xu 2014]
Specific activity in Limosilactobacillus fermentum: 1-2 µmol/min/mg (mutant enzyme D299E, at pH 7.0 and 65°C) [Xu 2014]; 4.6 µmol/min/mg (mutant enzyme D268K/D299K, at pH 5.5-6.0 and 65°C) [Xu 2014]; 5.3 µmol/min/mg (mutant enzyme D268K, at pH 6.5-7.0 and 65°C) [Xu 2014]; 6.4 µmol/min/mg (mutant enzyme D268E, at pH 6.5-7.0 and 65°C) [Xu 2014]; 6.8 µmol/min/mg (mutant enzyme D268E, at pH 7.5 and 65°C) [Xu 2014]; 7.1 µmol/min/mg (mutant enzyme D268K/D269K, at pH 5.0 and 65°C) [Xu 2014]; 7.5 µmol/min/mg (mutant enzyme D299R, at pH 5.0-5.5 and 65°C) [Xu 2014]; 9.2 µmol/min/mg (mutant enzyme D269K/D299K, at pH 5.0 and 65°C) [Xu 2014]; 9.7 µmol/min/mg (mutant enzyme D268R, at pH 5.5 and 65°C) [Xu 2014]; 9.7 µmol/min/mg (mutant enzyme D269R, at pH 6.0 and 65°C) [Xu 2014]; 9.9 µmol/min/mg (mutant enzyme D299K, at pH 5.0 and 65°C) [Xu 2014]; 11 µmol/min/mg (wild type enzyme, at pH 6.5 and 65°C) [Xu 2014]; 12.7 µmol/min/mg (mutant enzyme D268K/D269K/D299K, at pH 5.0 and 65°C) [Xu 2014]; 14.3 µmol/min/mg (mutant enzyme D269K, at pH 5.0-5.5 and 65°C) [Xu 2014]
Variants in Limosilactobacillus fermentum: D268E (the mutant shows 58% activity compared to the wild type enzyme) [Xu 2014]; D268K (the mutant shows 48% activity compared to the wild type enzyme) [Xu 2014]; D268K/D269K (the mutant shows 65% activity compared to the wild type enzyme) [Xu 2014]; D268K/D269K/D299K (the mutant with 115% activity compared to the wild type enzyme exhibits significant optimum pH shifts (from 6.5 to 5.0) and enhancement of pH stability (half-life time increased from 30 to 62 h at pH 6.0). With the addition of borate, D-galactose is isomerized into D-tagatose by this mutant at pH 5.0, resulting in a high conversion rate of 62%) [Xu 2014]; D268K/D299K (the mutant shows 42% activity compared to the wild type enzyme) [Xu 2014]; D268R (the mutant shows 88% activity compared to the wild type enzyme) [Xu 2014]; D269E (the mutant shows 62% activity compared to the wild type enzyme) [Xu 2014]; D269K (the mutant shows 130% activity compared to the wild type enzyme) [Xu 2014]; D269K/D299K (the mutant shows 84% activity compared to the wild type enzyme) [Xu 2014]; D269R (the mutant shows 88% activity compared to the wild type enzyme) [Xu 2014]; D299E (the mutant shows 109% activity compared to the wild type enzyme) [Xu 2014]; D299K (the mutant shows 90% activity compared to the wild type enzyme) [Xu 2014]; D299R (the mutant shows 68% activity compared to the wild type enzyme) [Xu 2014]
Subunits in Limosilactobacillus fermentum: x * 53000, SDS-PAGE [Xu 2011]; x * 53428, calculated from amino acid sequence [Xu 2011]; homohexamer (6 * 55000, SDS-PAGE) [Xu 2014]; hexamer (6 * 53400, calculated from sequence) [Xu 2015]
Molecular weight in Limosilactobacillus fermentum: 53000 Da (x * 53000, SDS-PAGE) [Xu 2011]; 53428 Da (x * 53428, calculated from amino acid sequence) [Xu 2011]; 55000 Da (6 * 55000, SDS-PAGE) [Xu 2014]; 329000 Da (gel filtration, His-tagged recombinant protein) [Xu 2015]
pH optimum in Limosilactobacillus fermentum: 6.5 [Xu 2011, Xu 2014]
pH range in Limosilactobacillus fermentum: 6 (the enzyme exhibits 83% of its maximal activity at pH 6.0) [Xu 2011]
Temperature optimum in Limosilactobacillus fermentum: 65 °C [Xu 2011]
Temperature range in Limosilactobacillus fermentum: 60 °C (94% activity is remained at 60°C) [Xu 2011]
pI in Limosilactobacillus fermentum: 4.8 (calculated from amino acid sequence) [Xu 2011]; 4.8 (calculated from sequence) [Xu 2015]
pH stability in Limosilactobacillus fermentum: 5-6 (the enzyme retains 88% and 80% of its original activity after 24 h of incubation at pH 6.0 and 5.5, respectively. At pH 5.0, 55% of its activity is remained) [Xu 2011]; 4-6 (the wild type shows half-life times of 8 h, 16 h and 36 h at pH values of 4.0, 5.0 and 6.0, respectively) [Xu 2014]
Thermal stability in Limosilactobacillus fermentum: 75-85 °C (the enzyme shows half-lives of 30 min at 85°C and 220 min at 75°C) [Xu 2011]; 60 °C (the wild type shows a half-life time of 36 h at pH 5.0 and 60°C) [Xu 2014]
Crystal structure in Limosilactobacillus fermentum: sitting drop vapor diffusion method, using either 0.1 M Bis-Tris (pH 6.0), 25% (w/v) PEGMME5000, or 0.1 M Bis-Tris (pH 6.4 or 6.6), 23% (w/v) PEG3350, 0.2 or 0.3 M NaCl [Xu 2014]; to 2.8 A resolution, space group P212121 [Xu 2015]
Cloning in Limosilactobacillus fermentum: expressed in Escherichia coli BL21(DE3) cells [Xu 2011, Xu 2014]; expression in Escherichia coli [Xu 2015, Xu 2016a]
Purification in Limosilactobacillus fermentum: Ni-NTA resin column chromatography [Xu 2011]; nickel-affinity column chromatography and Source 15Q column chromatography [Xu 2014]
Application in Limosilactobacillus fermentum: synthesis (coexpression with a thermostable beta-galactosidase from Thermus thermophilus HB27 in Escherichia coli. The recombinant cells show optimal catalytic temperature and pH at 70°C and 7.0, respectively. With the addition of borate, D-tagatose is produced directly from lactose in 16 h in a concentration of 101 g/l, a yield of 20.2%, and a productivity of 6.3 g/l/h) [Xu 2016a]
Names used in Limosilactobacillus fermentum: L-AI [Xu 2011, Xu 2014]; AraA [Xu 2015]

Protein in Bacillus licheniformis: studied in [Wiedemann 2008, Prabhu 2008, Zhang 2009, Zhang 2010a, Zhang 2010b, Zhang 2011, Zhang 2010c]; araA2 (Q65J10) [Prabhu 2010a]; araA2 (Q65J10) (isoform 2) [Prabhu 2010b]
Natural substrates and products in Bacillus licheniformis: L-arabinose -> L-ribulose [Prabhu 2010a, Zhang 2009]; L-arabinose -> L-ribulose (the enzyme has a high preference only for L-arabinose) [Prabhu 2010b]; other aldoses than L-arabinose including D-galactose are ineffective as substrate (1% or less, compared with L-arabinose) [Prabhu 2010b]
Substrates and products in Bacillus licheniformis: D-galactose -> D-tagatose (2% of the activity with L-arabinose) [Prabhu 2008]; L-arabinose -> L-ribulose [Prabhu 2008, Zhang 2010b, Zhang 2010c]; no substrate: L-ribose, L-xylose, D-glucose, D-mannose, D-xylose, and D-allose [Prabhu 2008]; L-arabinose -> L-ribulose (the Bacillus licheniformis L-arabinose isomerase shows a high degree of substrate specificity for L-arabinose. The conserved amino acid Y333 in the substrate binding pocket of the wild-type L-AI is important for the catalytic efficiency, other putative catalytic residues are E306, E333, H350, and H450) [Prabhu 2010a]; L-arabinose <=> L-ribulose [Zhang 2011]
Metals and ions in Bacillus licheniformis: Co2+ (or Mn2+, required. 443% of initial activity at 1 mM) [Prabhu 2008]; Mg2+ (240% of initial activity at 1 mM) [Prabhu 2008]; Mn2+ (or Co2+, required. 497% of initial activity at 1 mM) [Prabhu 2008]; no stimulation by Ca2+, Ba2+, Fe2+, Hg2+, or Cu2+ at 1 mM each [Prabhu 2008]; Zn2+ (307% of initial activity at 1 mM) [Prabhu 2008]; Mn2+ [Prabhu 2010a]; Mn2+ (required) [Zhang 2009]
Activators (+) in Bacillus licheniformis: Borate (borate addition (1 mM) to the reaction mixture is essential for high conversion of L-arabinose to L-ribulose as it results in an equilibrium shift in favor of the product) [Zhang 2010b]
Inhibitors (-) in Bacillus licheniformis: Cu2+ (significant inhibition) [Prabhu 2008]; Hg2+ (significant inhibition) [Prabhu 2008]
KM in Bacillus licheniformis: 369 mM for L-arabinose (pH 7.5, 50°C) [Prabhu 2008]; 8-16 mM for L-arabinose (pH 7.5, 50°C, recombinant mutant Y333V) [Prabhu 2010a]; 369 mM for L-arabinose (pH 7.5, 50°C, recombinant wild-type enzyme) [Prabhu 2010a]; 492 mM for L-arabinose (pH 7.5, 50°C, recombinant mutant Y333F) [Prabhu 2010a]; 620 mM for L-arabinose (pH 7.5, 50°C, recombinant mutant Y333W) [Prabhu 2010a]; 750 mM for L-arabinose (pH 7.5, 50°C, recombinant mutant Y333I) [Prabhu 2010a]; 369 mM for L-arabinose (pH 7.5, 50°C, free recombinant enzyme) [Zhang 2009]; 770 mM for L-arabinose (pH 7.5, 50°C, immobilized recombinant enzyme) [Zhang 2009]; 352 mM for L-arabinose (immobilized enzyme, in 50 mM phosphate buffer (pH 7.5),1 mM MnCl2, at 50°C) [Zhang 2011]; 369 mM for L-arabinose (free enzyme, in 50 mM phosphate buffer (pH 7.5),1 mM MnCl2, at 50°C) [Zhang 2011]
kcat in Bacillus licheniformis: 207 s-1 for L-arabinose (pH 7.5, 50°C) [Prabhu 2008]; 38.9 s-1 for L-arabinose (pH 7.5, 50°C, recombinant mutant Y333V) [Prabhu 2010a]; 50.3 s-1 for L-arabinose (pH 7.5, 50°C, recombinant mutant Y333I) [Prabhu 2010a]; 148.8 s-1 for L-arabinose (pH 7.5, 50°C, recombinant mutant Y333W) [Prabhu 2010a]; 188.2 s-1 for L-arabinose (pH 7.5, 50°C, recombinant mutant Y333F) [Prabhu 2010a]; 207.5 s-1 for L-arabinose (pH 7.5, 50°C, recombinant wild-type enzyme) [Prabhu 2010a]; 207.6 s-1 for L-arabinose (pH and temperature not specified in the publication) [Prabhu 2010b]
kcat/KM in Bacillus licheniformis: 0.048 mM-1 s-1 for L-arabinose (pH 7.5, 50°C, recombinant mutant Y333V) [Prabhu 2010a]; 0.067 mM-1 s-1 for L-arabinose (pH 7.5, 50°C, recombinant mutant Y333I) [Prabhu 2010a]; 0.24 mM-1 s-1 for L-arabinose (pH 7.5, 50°C, recombinant mutant Y333W) [Prabhu 2010a]; 0.38 mM-1 s-1 for L-arabinose (pH 7.5, 50°C, recombinant mutant Y333F) [Prabhu 2010a]; 0.56 mM-1 s-1 for L-arabinose (pH 7.5, 50°C, recombinant wild-type enzyme) [Prabhu 2010a]; 0.57 mM-1 s-1 for L-arabinose (pH and temperature not specified in the publication) [Prabhu 2010b]
Specific activity in Bacillus licheniformis: 3 µmol/min/mg (purified recombinant mutant Y333A) [Prabhu 2010a]; 18 µmol/min/mg (recombinant purified mutant Y333V) [Prabhu 2010a]; 28 µmol/min/mg (recombinant purified mutant Y333I) [Prabhu 2010a]; 105 µmol/min/mg (purified recombinant wild-type enzyme) [Prabhu 2010a]
Variants in Bacillus licheniformis: I370A (site-directed mutagenesis, the mutant catalytic activity is similar to the wild-type enzyme) [Prabhu 2010a]; L345A (site-directed mutagenesis, the mutant catalytic activity is similar to the wild-type enzyme) [Prabhu 2010a]; M185A (site-directed mutagenesis, the mutant catalytic activity is similar to the wild-type enzyme) [Prabhu 2010a]; M349A (site-directed mutagenesis, the mutant catalytic activity is similar to the wild-type enzyme) [Prabhu 2010a]; T276A (site-directed mutagenesis, the mutant catalytic activity is similar to the wild-type enzyme) [Prabhu 2010a]; W439A (site-directed mutagenesis, the mutant catalytic activity is similar to the wild-type enzyme) [Prabhu 2010a]; Y333A (site-directed mutagenesis, the catalytic site mutant shows 97.2% reduced activity compared to the wild-type enzyme) [Prabhu 2010a]; Y333D (site-directed mutagenesis, the catalytic site mutant shows no activity) [Prabhu 2010a]; Y333E (site-directed mutagenesis, the catalytic site mutant shows no activity) [Prabhu 2010a]; Y333I (site-directed mutagenesis, the catalytic site mutant shows 72% reduced activity compared to the wild-type enzyme) [Prabhu 2010a]; Y333K (site-directed mutagenesis, the catalytic site mutant shows no activity) [Prabhu 2010a]; Y333V (site-directed mutagenesis, the catalytic site mutant shows 82% reduced activity compared to the wild-type enzyme) [Prabhu 2010a]; Y333X (replacing Y333 with the aromatic amino acid Phe does not alter catalytic efficiency toward L-arabinose. In contrast, the activities of mutants containing a hydrophobic amino acid, Ala, Val, or Leu, decrease as the size of the hydrophobic side chain of the amino acid decreases. However, mutants containing hydrophilic and charged amino acids, such as Asp, Glu, and Lys, show almost no activity with L-arabinose) [Prabhu 2010a]; immobilization of the enzyme on different matrices, e.g. activated carboxymethylcellulose, Eupergit C, CNBr-activated agarose, chitosan, and alginate, for semi-continous production of L-ribulose, method optimization, overview. 85.1% remaining activity after 8 cycles and 86.4% activity compared to the wild-type enzyme [Zhang 2009]; immobilization of Escherichia coli cells, recombinantly expressing the L-arabinose isomerase from Bacillus licheniformis, on alginate stabilizes the cells, optimal at 2% w/v alginate, 0.1 M Ca2+, 50 g/l cell mass, and 4 h curing time, 89% remaining enzyme activity after 33 days at 50°C [Zhang 2010a]
Subunits in Bacillus licheniformis: dimer (2 * 53500, calculated, 2 * 53000, SDS-PAGE) [Prabhu 2008]; three-dimensional homology models of the wild-type and mutant enzyme proteins from crystal structure, PDB ID 2ajtA, overview [Prabhu 2010a]
Molecular weight in Bacillus licheniformis: 53000 Da (2 * 53500, calculated, 2 * 53000, SDS-PAGE) [Prabhu 2008]; 53500 Da (2 * 53500, calculated, 2 * 53000, SDS-PAGE) [Prabhu 2008]; 113000 Da (gel filtration) [Prabhu 2008]
pH optimum in Bacillus licheniformis: 7.5 [Prabhu 2008, Zhang 2010b, Zhang 2010c]; 7.5 (assay at) [Prabhu 2010a]; 7.5 (free enzyme) [Zhang 2009, Zhang 2011]; 8 (immobilized enzyme) [Zhang 2009]; 6.5-8 (immobilized enzyme) [Zhang 2011]
pH range in Bacillus licheniformis: 5-9 (more than 80% of maximum activity) [Prabhu 2008]
Temperature optimum in Bacillus licheniformis: 50 °C [Prabhu 2008, Zhang 2010b, Zhang 2010c]; 50 °C (assay at) [Prabhu 2010a]; 50 °C (free enzyme) [Zhang 2009, Zhang 2011]; 55-65 °C (immobilized enzyme) [Zhang 2009]; 70 °C (immobilized enzyme) [Zhang 2011]
pI in Bacillus licheniformis: 4.8 (calculated) [Prabhu 2008]
Thermal stability in Bacillus licheniformis: 50 °C (in presence of 1 Mm Mn2+, stable for more than 48 h) [Prabhu 2008]; 60 °C (half-life 120 min) [Prabhu 2008]; 70 °C (half-life 20 min) [Prabhu 2008]; 50 °C (the half life of the free enzyme is 2 h and the half life of the aminopropyl glass-immobilized enzyme is 275 h at 50°C) [Zhang 2011]; 50-60 °C (the immobilized cells show high stability at 50 and 60°C, and little activity loss occurs after 24-h incubation, the immobilized cells show half-lives of 150 days, 86 days, and 61.7 h) [Zhang 2010c]
Stability in Bacillus licheniformis: immobilization of Bacillus licheniformis L-arabinose isomerase on aminopropyl glass modified with glutaraldehyde (4 mg protein g per support) enhances the enzyme activity. The immobilized BLAI enzyme achieves 145% of the activity of the free enzyme, and the catalytic efficiency (kcat/Km) is improved 1.47fold after immobilization compared to the free enzyme. Immobilized enzyme on aminopropyl glass has about 30% higher activity than that on Eupergit C and 95% higher activity than that on agarose [Zhang 2011]; immobilization of L-arabinose isomerase with alginate results in less loss of activity, and the entrapped Escherichia coli cell harboring L-arabinose isomerase shows excellent stability [Zhang 2010c]
Cloning in Bacillus licheniformis: expression in Saccharomyces cerevisiae [Wiedemann 2008]; expression in Escherichia coli [Prabhu 2008, Zhang 2009, Zhang 2010a]; expression of His-tagged wild-type and mutant enzymes in Escherichia coli strain BL21(DE3) [Prabhu 2010a]; expressed in Escherichia coli [Zhang 2010b, Zhang 2011]; expressed in Escherichia coli BL21(DE3) cells [Zhang 2010c]
Purification in Bacillus licheniformis: recombinant His-tagged wild-type and mutant enzymes from Escherichia coli strain BL21(DE3) by nickel affinity chromatography [Prabhu 2010a]; Ni-NTA column chromatography [Zhang 2011]
Application in Bacillus licheniformis: synthesis (production of ethanol after improvement of a bacterial L-arabinose utilization pathway consisting of L-arabinose isomerase from Bacillus licheniformis and L-ribulokinase and L-ribulose-5-phosphate-4-epimerase from Escherichia coli after expression of the corresponding genes in Saccharomyces cerevisiae.Yeast transformants expressing the codon-optimized genes show strongly improved L-arabinose conversion rates. The ethanol production rate from L-arabinose can be increased more than 2.5fold from 0.014 g ethanol per h and g dry weight to 0.036 g ethanol per h and g dry weight and the ethanol yield can be increased from 0.24 g ethanol per g consumed L-arabinose to 0.39 g ethanol per g consumed L-arabinose) [Wiedemann 2008]; synthesis (alginate-immobilized Escherichia coli cells, recombinantly expressing the L-arabinose isomerase from Bacillus licheniformis, shows high stability and are suitable for L-ribulose production at low costs) [Zhang 2010a]; synthesis (the enzyme is a biocatalyst for the production of L-ribulose) [Zhang 2010c]
Names used in Bacillus licheniformis: L-AI [Prabhu 2010a, Prabhu 2010b, Zhang 2010c]

References:
[Kim 2005] Kim, H.J.; Oh, D.K. Purification and characterization of an L-arabinose isomerase from an isolated strain of Geobacillus thermodenitrificans producing D-tagatose (2005), J. Biotechnol., 120, 162-173.
[Baek 2004] Baek, D.H.; Lee, Y.; Sin, H.S.; Oh, D.K. A new thermophile strain of Geobacillus thermodenitrificans having L-arabinose isomerase activity for tagatose production (2004), J. Microbiol. Biotechnol., 14, 312-316.
[Oh 2006a] Oh, H.J.; Kim, H.J.; Oh, D.K. Increase in D-tagatose production rate by site-directed mutagenesis of L-arabinose isomerase from Geobacillus thermodenitrificans (2006), Biotechnol. Lett., 28, 145-149.
[Wiedemann 2008] Wiedemann, B.; Boles, E. Codon-optimized bacterial genes improve L-arabinose fermentation in recombinant Saccharomyces cerevisiae (2008), Appl. Environ. Microbiol., 74, 2043-2050.
[Prabhu 2008] Prabhu, P.; Tiwari, M.K.; Jeya, M.; Gunasekaran, P.; Kim, I.W.; Lee, J.K. Cloning and characterization of a novel L-arabinose isomerase from Bacillus licheniformis (2008), Appl. Microbiol. Biotechnol., 81, 283-290.
[Yeom 2008] Yeom, S.J.; Ji, J.H.; Yoon, R.Y.; Oh, D.K. L-Ribulose production from L-arabinose by an L-arabinose isomerase mutant from Geobacillus thermodenitrificans (2008), Biotechnol. Lett., 30, 1789-1793.
[Yeom 2009] Yeom, S.J.; Kim, N.H.; Park, C.S.; Oh, D.K. L-ribose production from L-arabinose by using purified L-arabinose isomerase and mannose-6-phosphate isomerase from Geobacillus thermodenitrificans (2009), Appl. Environ. Microbiol., 75, 6941-6943.
[Prabhu 2010a] Prabhu, P.; Jeya, M.; Lee, J.K. Probing the molecular determinant for the catalytic efficiency of L-arabinose isomerase from Bacillus licheniformis (2010), Appl. Environ. Microbiol., 76, 1653-1660.
[Zhang 2009] Zhang, Y.W.; Prabhu, P.; Lee, J.K. Immobilization of Bacillus licheniformis L-arabinose isomerase for semi-continuous L-ribulose production (2009), Biosci. Biotechnol. Biochem., 73, 2234-2239.
[Zhang 2010a] Zhang, Y.W.; Prabhu, P.; Lee, J.K.; Kim, I.W. Enhanced stability of Bacillus licheniformis L-arabinose isomerase by immobilization with alginate (2010), Prep. Biochem. Biotechnol., 40, 65-75.
[Zhang 2010b] Zhang, Y.W.; Jeya, M.; Lee, J.K. L-Ribulose production by an Escherichia coli harboring L-arabinose isomerase from Bacillus licheniformis (2010), Appl. Microbiol. Biotechnol., 87, 1993-1999.
[Zhang 2011] Zhang, Y.W.; Jeya, M.; Lee, J.K. Enhanced activity and stability of L-arabinose isomerase by immobilization on aminopropyl glass (2011), Appl. Microbiol. Biotechnol., 89, 1435-1442.
[Prabhu 2010b] Prabhu, P.; Jeya, M.; Lee, J.K. In silico studies on the substrate specificity of an L-arabinose isomerase from Bacillus licheniformis (2010), Bioorg. Med. Chem. Lett., 20, 4436-4439.
[Zhang 2010c] Zhang, Y.; Prabhu, P.; Lee, J. Alginate immobilization of recombinant Escherichia coli whole cells harboring L-arabinose isomerase for L-ribulose production (2010), Bioprocess Biosyst. Eng., 33, 741-748.
[Xu 2011] Xu, Z.; Qing, Y.; Li, S.; Feng, X.; Xu, H.; Ouyang, P. A novel L-arabinose isomerase from Lactobacillus fermentum CGMCC2921 for D-tagatose production: Gene cloning, purification and characterization (2011), J. Mol. Catal. B, 70, 1-7.
[Kim 2014a] Kim, K.R.; Seo, E.S.; Oh, D.K. L-ribose production from L-arabinose by immobilized recombinant Escherichia coli co-expressing the L-arabinose isomerase and mannose-6-phosphate isomerase genes from Geobacillus thermodenitrificans (2014), Appl. Biochem. Biotechnol., 172, 275-288.
[Xu 2014] Xu, Z.; Li, S.; Feng, X.; Zhan, Y.; Xu, H. Function of aspartic acid residues in optimum pH control of L-arabinose isomerase from Lactobacillus fermentum (2014), Appl. Microbiol. Biotechnol., 98, 3987-3996.
[Xu 2015] Xu, Z.; Li, S.; Liang, J.; Feng, X.; Xu, H. Protein purification, crystallization and preliminary X-ray diffraction analysis of L-arabinose isomerase from Lactobacillus fermentum CGMCC2921 (2015), Acta Crystallogr. Sect. F, 71, 28-33 .
[Kim 2014b] Kim, B.J.; Hong, S.H.; Shin, K.C.; Jo, Y.S.; Oh, D.K. Characterization of a F280N variant of L-arabinose isomerase from Geobacillus thermodenitrificans identified as a D-galactose isomerase (2014), Appl. Microbiol. Biotechnol., 98, 9271-9281 .
[Xu 2016a] Xu, Z.; Xu, Z.; Tang, B.; Li, S.; Gao, J.; Chi, B.; Xu, H. Construction and co-expression of polycistronic plasmids encoding thermophilic L-arabinose isomerase and hyperthermophilic beta-galactosidase for single-step production of D-tagatose (2016), Biochem. Eng. J., 109, 28-34 .